A biosynthetic gene cluster
Organism: Streptomyces sp. CB03234 (NCBI taxon 1703937)
Biosynthetic class: PKS
Locus: KT716443.1
Annotation: completeness unknown, quality questionable, entry retired (Duplicate of BGC0001378).

Genes, in cluster order
- AME17991.1: hypothetical protein
- AME17992.1: ATP-dependent DNA helicase RecQ. predicted role: other
- tnmA (AME17993.1): flavin reductase. predicted role: biosynthetic, additional
- tnmR7 (AME17994.1): AraC family transcriptional regulator. predicted role: regulatory
- tnmB (AME17995.1): enediyne self-sacrifice resistance protein
- tnmR3 (AME17996.1): hypothetical protein
- tnmC (AME17997.1): ketone reductase. domain order PKS_KR
- tnmD (AME17998.1): PBS lyase HEAT-like repeat protein
- tnmF (AME17999.1): hypothetical protein
- tnmG (AME18000.1): hypothetical protein. predicted role: biosynthetic, additional; domain order Polyketide_cyc2
- tnmH (AME18001.1): O-methyltransferase. predicted role: biosynthetic, additional
- tnmE10 (AME18002.1): type II thioesterase
- tnmE (AME18003.1): enediyne polyketie synthase. predicted role: biosynthetic; domain order PKS_KS(Enediyne-KS) - PKS_AT - PKS_KR - PKS_DH
- tnmE5 (AME18004.1): hypothetical protein
- tnmE4 (AME18005.1): hypothetical protein
- tnmE3 (AME18006.1): hypothetical protein
- tnmI (AME18007.1): oxidoreductase. predicted role: biosynthetic, additional; domain order PKS_KR
- tnmR1 (AME18008.1): HxlR family transcriptional regulator. predicted role: regulatory
- tnmJ (AME18009.1): putative methyltransferase. predicted role: biosynthetic, additional; domain order oMT
- tnmK1 (AME18010.1): secreted hydrolase. predicted role: biosynthetic, additional; domains PF00561
- tnmK2 (AME18011.1): secreted hydrolase. predicted role: biosynthetic, additional; domains PF00561
- tnmL (AME18012.1): cytochrome P450 monooxygenase. predicted role: biosynthetic, additional; domains p450
- tnmM1 (AME18013.1): rieske (2Fe-2S) iron-sulfur domain protein
- tnmM2 (AME18014.1): rieske (2Fe-2S) iron-sulfur domain protein
- tnmN (AME18015.1): ester cyclase. predicted role: biosynthetic, additional; domains PF07366
- tnmO (AME18016.1): hypothetical protein. predicted role: biosynthetic, additional; domains PF07366
- tnmP (AME18017.1): epoxidase. predicted role: other
- tnmR2 (AME18018.1): putative tegulator
- tnmQ (AME18019.1): hypothetical protein
- tnmS1 (AME18020.1): glyoxalase/bleomycin resisance protein/dioxygenase
- tnmT1 (AME18021.1): transporter. predicted role: transport
- tnmS2 (AME18022.1): glyoxalase/bleomycin resisance protein/dioxygenase
- tnmR4 (AME18023.1): AraC family transcriptional regulator. predicted role: regulatory
- tnmT2 (AME18024.1): MFS transporter. predicted role: transport
- tnmS3 (AME18025.1): glyoxalase/bleomycin resisance protein/dioxygenase
- AME18026.1: hypothetical protein

References: PMID 27999165

This cluster makes tiancimycin (MIBiG BGC0001804).

Compounds
- tiancimycin: C20H30O4, 334.2144 Da; SMILES C[C@H]1C[C@H](C(=O)/C=C/C=C/[C@@H]([C@H](OC(=O)/C=C/[C@@H]([C@H]1O)C)C)C)C; bioactivity: cytotoxic

See also: BGC0001378